ginkgolide B
Mus musculus, Comparative Toxicogenomics Database, MeSH C045856

Ginkgolide B results in decreased expression of protein:
- Aif1 (PMID 36682417)

Interactions in context:
- ginkgolide B affects the reaction [GPX1 protein affects the expression of AIF1 protein] (PMID 36682417)
- ginkgolide B inhibits the reaction [[APOE protein affects the susceptibility to Dietary Fats] which affects the activity of GPT protein] (PMID 32976958)
- ginkgolide B inhibits the reaction [[APOE protein affects the susceptibility to Dietary Fats] which affects the expression of FTH1 protein] (PMID 32976958)
- ginkgolide B inhibits the reaction [[APOE protein affects the susceptibility to Dietary Fats] which affects the expression of GPX4 protein] (PMID 32976958)
- ginkgolide B inhibits the reaction [[APOE protein affects the susceptibility to Dietary Fats] which affects the expression of HMOX1 protein] (PMID 32976958)
- ginkgolide B inhibits the reaction [[APOE protein affects the susceptibility to Dietary Fats] which affects the expression of NFE2L2 protein] (PMID 32976958)
- ginkgolide B inhibits the reaction [[APOE protein affects the susceptibility to Dietary Fats] which affects the expression of TFRC protein] (PMID 32976958)
- ginkgolide B inhibits the reaction [Cisplatin results in decreased expression of MIR214 mRNA] (PMID 26768586)
- MIR214 mRNA affects the reaction [ginkgolide B inhibits the reaction [Cisplatin results in increased expression of NOX4 mRNA]] (PMID 26768586)
- MIR214 mRNA affects the reaction [ginkgolide B inhibits the reaction [Cisplatin results in increased expression of SHC1 mRNA]] (PMID 26768586)
- MIR214 mRNA affects the reaction [ginkgolide B inhibits the reaction [Cisplatin results in increased expression of TRP53 mRNA]] (PMID 26768586)
- ginkgolide B inhibits the reaction [Cisplatin promotes the reaction [TRP53 protein binds to NOX4 promoter]] (PMID 26768586)
- ginkgolide B inhibits the reaction [Cisplatin results in increased expression of NOX4 mRNA] (PMID 26768586)
- ginkgolide B inhibits the reaction [Cisplatin results in increased expression of NOX4 protein] (PMID 26768586)
- TRP53 protein inhibits the reaction [ginkgolide B inhibits the reaction [Cisplatin promotes the reaction [TRP53 protein binds to NOX4 promoter]]] (PMID 26768586)
- TRP53 protein inhibits the reaction [ginkgolide B inhibits the reaction [Cisplatin results in increased expression of NOX4 mRNA]] (PMID 26768586)
- ginkgolide B inhibits the reaction [Cisplatin promotes the reaction [TRP53 protein binds to SHC1 promoter]] (PMID 26768586)
- ginkgolide B inhibits the reaction [Cisplatin results in increased expression of SHC1 mRNA] (PMID 26768586)
- ginkgolide B inhibits the reaction [Cisplatin results in increased expression of SHC1 protein] (PMID 26768586)
- TRP53 protein inhibits the reaction [ginkgolide B inhibits the reaction [Cisplatin promotes the reaction [TRP53 protein binds to SHC1 promoter]]] (PMID 26768586)
- TRP53 protein inhibits the reaction [ginkgolide B inhibits the reaction [Cisplatin results in increased expression of SHC1 mRNA]] (PMID 26768586)
- ginkgolide B inhibits the reaction [Cisplatin results in increased expression of TRP53 mRNA] (PMID 26768586)
- ginkgolide B inhibits the reaction [Cisplatin results in increased expression of TRP53 protein] (PMID 26768586)

Effects on cell and tissue processes:
- ginkgolide B inhibits the reaction [Cisplatin results in increased apoptotic process], in Organ of Corti, Cell Line, Transformed (PMID 26768586)
- MIR214 mRNA affects the reaction [ginkgolide B inhibits the reaction [Cisplatin results in increased apoptotic process]], in Organ of Corti, Cell Line, Transformed (PMID 26768586)
- NOX4 protein inhibits the reaction [ginkgolide B inhibits the reaction [Cisplatin results in increased apoptotic process]], in Organ of Corti, Cell Line, Transformed (PMID 26768586)
- SHC1 protein inhibits the reaction [ginkgolide B inhibits the reaction [Cisplatin results in increased apoptotic process]], in Organ of Corti, Cell Line, Transformed (PMID 26768586)
- TRP53 protein inhibits the reaction [ginkgolide B inhibits the reaction [Cisplatin results in increased apoptotic process]], in Organ of Corti, Cell Line, Transformed (PMID 26768586)
- ginkgolide B inhibits the reaction [Cisplatin results in decreased cell population proliferation], in Organ of Corti, Cell Line, Transformed (PMID 26768586)
- MIR214 mRNA affects the reaction [ginkgolide B inhibits the reaction [Cisplatin results in decreased cell population proliferation]], in Organ of Corti, Cell Line, Transformed (PMID 26768586)
- NOX4 protein inhibits the reaction [ginkgolide B inhibits the reaction [Cisplatin results in decreased cell population proliferation]], in Organ of Corti, Cell Line, Transformed (PMID 26768586)
- SHC1 protein inhibits the reaction [ginkgolide B inhibits the reaction [Cisplatin results in decreased cell population proliferation]], in Organ of Corti, Cell Line, Transformed (PMID 26768586)
- TRP53 protein inhibits the reaction [ginkgolide B inhibits the reaction [Cisplatin results in decreased cell population proliferation]], in Organ of Corti, Cell Line, Transformed (PMID 26768586)
- ginkgolide B inhibits the reaction [[[APOE protein affects the susceptibility to Dietary Fats] which affects cholesterol metabolic process] which affects the abundance of Cholesterol], in Serum (PMID 32976958)
- ginkgolide B inhibits the reaction [[[APOE protein affects the susceptibility to Dietary Fats] which affects cholesterol metabolic process] which affects the abundance of Cholesterol], in Liver (PMID 32976958)
- ginkgolide B inhibits the reaction [[[APOE protein affects the susceptibility to Dietary Fats] which affects fatty acid metabolic process] which affects the abundance of Fatty Acids, Nonesterified], in Serum (PMID 32976958)
- ginkgolide B inhibits the reaction [[[APOE protein affects the susceptibility to Dietary Fats] which affects fatty acid metabolic process] which affects the abundance of Fatty Acids, Nonesterified], in Liver (PMID 32976958)
- ginkgolide B inhibits the reaction [[APOE protein affects the susceptibility to Dietary Fats] which affects glutathione peroxidase activity], in Liver (PMID 32976958)
- ginkgolide B inhibits the reaction [bisphenol A promotes the reaction [Glycine results in increased inhibitory chemical synaptic transmission]], in Trigeminal Caudal Nucleus, Neurons (PMID 31997638)
- ginkgolide B inhibits the reaction [Glycine results in increased inhibitory chemical synaptic transmission], in Trigeminal Caudal Nucleus, Neurons (PMID 31997638)
- ginkgolide B inhibits the reaction [[APOE protein affects the susceptibility to Dietary Fats] which affects iron ion homeostasis], in Liver (PMID 32976958)
- ginkgolide B inhibits the reaction [[APOE protein affects the susceptibility to Dietary Fats] which affects L-aspartate:2-oxoglutarate aminotransferase activity], in Serum (PMID 32976958)
- ginkgolide B inhibits the reaction [[[APOE protein affects the susceptibility to Dietary Fats] which affects lipid catabolic process] which affects the abundance of Malondialdehyde], in Liver (PMID 32976958)
- ginkgolide B inhibits the reaction [[APOE protein affects the susceptibility to Dietary Fats] which affects lipid droplet formation], in Liver (PMID 32976958)
- ginkgolide B affects memory (PMID 36682417)
- ginkgolide B affects the reaction [GPX1 protein affects memory] (PMID 36682417)
- ginkgolide B inhibits the reaction [[[APOE protein affects the susceptibility to Dietary Fats] which affects reactive oxygen species metabolic process] which affects the abundance of Reactive Oxygen Species], in Liver (PMID 32976958)
- ginkgolide B inhibits the reaction [Cisplatin affects regulation of mitochondrial membrane potential], in Organ of Corti, Cell Line, Transformed (PMID 26768586)
- TRP53 protein inhibits the reaction [ginkgolide B inhibits the reaction [Cisplatin affects regulation of mitochondrial membrane potential]], in Organ of Corti, Cell Line, Transformed (PMID 26768586)
- ginkgolide B inhibits the reaction [Cisplatin results in increased superoxide anion generation], in Organ of Corti, Cell Line, Transformed (PMID 26768586)
- MIR214 mRNA affects the reaction [ginkgolide B inhibits the reaction [Cisplatin results in increased superoxide anion generation]], in Organ of Corti, Cell Line, Transformed (PMID 26768586)
- NOX4 protein inhibits the reaction [ginkgolide B inhibits the reaction [Cisplatin results in increased superoxide anion generation]], in Organ of Corti, Cell Line, Transformed (PMID 26768586)
- SHC1 protein inhibits the reaction [ginkgolide B inhibits the reaction [Cisplatin results in increased superoxide anion generation]], in Organ of Corti, Cell Line, Transformed (PMID 26768586)
- TRP53 protein inhibits the reaction [ginkgolide B inhibits the reaction [Cisplatin results in increased superoxide anion generation]], in Organ of Corti, Cell Line, Transformed (PMID 26768586)
- ginkgolide B inhibits the reaction [[APOE protein affects the susceptibility to Dietary Fats] which affects superoxide dismutase activity], in Liver (PMID 32976958)
- ginkgolide B inhibits the reaction [[[APOE protein affects the susceptibility to Dietary Fats] which affects triglyceride metabolic process] which affects the abundance of Triglycerides], in Serum (PMID 32976958)
- ginkgolide B inhibits the reaction [[[APOE protein affects the susceptibility to Dietary Fats] which affects triglyceride metabolic process] which affects the abundance of Triglycerides], in Liver (PMID 32976958)
